Organism: Homo sapiens

Regulation collected from pathway and interaction resources:
ZAP70 (Tyrosine-protein kinase ZAP-70) acts on [this gene product] [BioGRID, ELM, HINT, HPRD, InnateDB, IntAct, KEGG, Lit-BM-17, NetPath, PhosphoPoint, SPIKE, Wang; PMID 7737297, 9036949, 7761456, 9295038, 10704231, 10752619, 15832366, 21957439, 24463463, 25287889, 7509083, 7522230, 7528772, 7659156, 8648092, 8901551, 9185620, 8366117, 11353765, 20637659, 26390156, 8906806, 16189514]
FYN (Tyrosine-protein kinase Fyn) activates [this gene product] [HPRD, KEGG, PhosphoPoint, PhosphoSite, SPIKE, Wang, iPTMnet, phosphoELM; PMID 1454062, 1530920, 7589084, 8760790, 9368621, 12522270, 15144186, 15592455, 15659558, 16094384, 8578591, 96108162, 9677202, 9047237, 16713569]
LCK (Tyrosine-protein kinase Lck) activates [this gene product] [DOMINO, HINT, HPRD, IntAct, PhosphoPoint, PhosphoSite, SIGNOR, SPIKE, TCRcuration, Wang, iPTMnet, phosphoELM; PMID 8626561, 16461343, 24463463, 9047237, 16337488, 19229850, 1505025, 1706070, 17979845, 23109003]
PTPN6 (Tyrosine-protein phosphatase non-receptor type 6) inhibits (majority of sources) or activates [this gene product] [HPRD, KEGG, SPIKE, TCRcuration, Wang; PMID 14672952, 11238643, 23109003]
JAK3 (Tyrosine-protein kinase JAK3) acts on [this gene product] [HPRD, NetPath, PhosphoPoint, SPIKE, Wang; PMID 11349123, 16189514]
PTPRC (Receptor-type tyrosine-protein phosphatase C) inhibits [this gene product] [DEPOD, HINT, HPRD, Wang; PMID 7526385, 15684325]
TRBV7-9 (T cell receptor beta variable 7-9) acts on [this gene product] [TCRcuration; PMID 15084594, 23109003]
B2M (Beta-2-microglobulin) acts on [this gene product] [CellTalkDB, EMBRACE, Fantom5, STRING, Wang, iTALK; PMID 32196115]
BTLA (B- and T-lymphocyte attenuator) acts on [this gene product] [CellTalkDB, Fantom5, STRING, iTALK; PMID 32196115]
CD28 (T-cell-specific surface glycoprotein CD28) activates [this gene product] [HPRD, Wang; PMID 8760790]
CSK (Tyrosine-protein kinase CSK) activates [this gene product] [HPRD, PhosphoPoint, Wang; PMID 9172452]
PTPN22 (Tyrosine-protein phosphatase non-receptor type 22) inhibits [this gene product] [DEPOD, HPRD, IntAct, SIGNOR, SPIKE; PMID 16461343]
PTPN3 (Tyrosine-protein phosphatase non-receptor type 3) inhibits [this gene product] [DEPOD, HPRD, NetPath, SPIKE, Wang; PMID 14672952]
PTPN4 (Tyrosine-protein phosphatase non-receptor type 4) acts on [this gene product] [DEPOD; PMID 18614237]
Signalling regulators without a cited paper, each inhibits [this gene product]: AMBP, HRC [KEGG]; GNAI1, GNAI2, GNAI3, GNAO1, GNAZ, HSPE1, PHGDH, RGS1 [Wang]
Signalling regulators without a cited paper, each activates [this gene product]: CD4, CD80, CD86, GNB1, GNG2, PAG1, PDCD1 [Wang]; HLA-DMA, SLK, SYNM [KEGG]
CREM (cAMP-responsive element modulator) represses transcription of [this gene product] [DoRothEA-A, ExTRI, HTRI, HTRIdb, TRRUST, DoRothEA confidence A; PMID 16237091]
FOXP3 (Forkhead box protein P3) regulates transcription of [this gene product] [HTRIdb; PMID 20554955]
STAT6 (Signal transducer and activator of transcription 6) regulates transcription of [this gene product] [PAZAR; PMID 21828071]
Small molecules without a cited paper, each acts on [this gene product]: 9444 [CancerDrugsDB]
Phosphorylation at Tyr111 by FYN [HPRD, KEA, PhosphoSite, phosphoELM; PMID 12522270, 15144186, 15592455, 15659558, 16094384, 8578591, 96108162, 9677202]
Phosphorylation at Tyr122 by FYN [KEA; PMID 12522270, 15659558, 16094384, 96108162, 9677202]
Phosphorylation at Tyr123 by FYN [HPRD, KEA, PhosphoSite, phosphoELM; PMID 12522270, 15659558, 16094384, 8578591, 96108162, 9677202]
Phosphorylation at Tyr142 by LCK [HPRD, PhosphoSite, phosphoELM]
Binding partners, no direction known: CD2 [HPRD, SPIKE; PMID 16049493, 8977276, 16189514]; [this gene product] [HINT, HPRD, IntAct, Lit-BM-17, NetPath, SPIKE; PMID 17055436, 24502978, 31461748, 35271814, 35985289, 37100770, 38657677, 12356870, 2845582, 12176041, 9687533, 9880255, 2138083]; CD3D [HINT, HPRD, Wang; PMID 31461748, 35271814, 35985289, 37100770, 38657677, 9485181]; CD3E [HINT, Lit-BM-17, Wang; PMID 31461748, 35271814, 35985289, 37100770, 38657677, 14523017, 25241761]; CD3G [HINT, Wang; PMID 31461748, 35271814, 35985289, 37100770, 38657677]; CTLA4 [NetPath, SPIKE, Wang; PMID 9856951]; DOCK2 [HPRD, Lit-BM-17, NetPath, SPIKE, Wang; PMID 12176041, 25241761]; FCGR3A [HPRD, Wang; PMID 2138330]; FCGR3B [KEGG, Wang]; GRB2 [HPRD, NetPath; PMID 7629168]; NCR1 [HPRD, InnateDB, KEGG, Wang; PMID 9625766, 15778339]; NCR3 [HPRD, KEGG, Wang; PMID 12731048]; SH2D1A [InnateDB, IntAct, Lit-BM-17; PMID 22912825]; SLA [HPRD, NetPath, SPIKE, Wang; PMID 10449770, 14672952, 16189514]; SLA2 [HPRD, NetPath, SPIKE, Wang; PMID 11891219]; STAT5A [HPRD, NetPath, SPIKE, Wang; PMID 9880255, 16189514]; STAT5B [HPRD, NetPath, SPIKE, Wang; PMID 9880255, 8761298]; TFRC [HPRD, SPIKE; PMID 9448136, 16189514]; TIRAP [HPRD, SPIKE; PMID 11572860, 16189514]; TRAT1 [HPRD, NetPath, SPIKE, Wang; PMID 11390434, 9687533, 12176041, 16189514]; UNC119 [HPRD, NetPath, SPIKE, Wang; PMID 14757743, 16189514]

Intercellular roles and location: cell surface, intracellular, plasma membrane, plasma membrane transmembrane, receptor, transmembrane
NetPath pathways: T Cell Receptor (TCR)
SignaLink pathways: T-cell receptor

Target: CD247
Identifier: P20963
Protein name: T-cell surface glycoprotein CD3 zeta chain